ModelSEED biochemistry: compounds

chrysogenamide A (cpd47673): formula C28H37N3O2, charge 0, mass 447.619; SMILES CC(C)=CCc1cccc2c1NC(=O)[C@]21C[C@@]23CN4[C@@H](C)CCC[C@]4(CC2C1(C)C)C(=O)N3; InChIKey OFVLVORZFFTHHV-OJLVKCQKSA-N; MetaCyc CPD-25433
3-hydroxypentan-2-one (cpd47674): formula C5H10O2, charge 0, mass 102.133; SMILES CCC(=O)C(C)O; InChIKey QMXCHEVUAIPIRM-UHFFFAOYSA-N; synonyms 3-hydroxy-2-pentanone; MetaCyc CPD-24922; reaction: NADP + 3-hydroxypentan-2-one <=> NADPH + H+ + 2,3-pentane-dione (rxn57195)
thrazarine (cpd47675): formula C7H12N3O5, charge 1, mass 217.181; SMILES C[C@@H](O)C(=[N+]=N)C(=O)OC[C@H]([NH3+])C(=O)[O-]; InChIKey LPIWVQJPNOGGCL-DMTCNVIQSA-O; synonyms (2S)-2-amino-3-[(3R)-2-diazo-3-hydroxybutanoyl]oxypropanoate; FR900840; O-((3R)-2-2iazo-3-hydroxybutyryl)-L-serine; O-(2-diazo-3-hydroxybutanoyl)-L-serine; MetaCyc CPD-24763
omphalotin H (cpd47676): formula C73H119N13O19, charge 0, mass 1482.819; SMILES CCC(C)[C@@H]1NC(=O)[C@H](C(C)C)N(C)C(=O)[C@@H]2C[C@@]3(O)c4ccccc4N(O)C3N2C(=O)CN(C)C(=O)[C@H](C(C)CC)N(C)C(=O)[C@H](C(C)C)NC(=O)[C@@H](OC(C)=O)N(C)C(=O)[C@H](C(C)C(C)OC(C)=O)N(C)C(=O)[C@H](C(C)(C)O)N(C)C(=O)CN(C)C(=O)[C@H](C(C)C)N(C)C(=O)[C@H](C(C)C)N(C)C1=O; InChIKey CHMDQEABSSULKV-GOMMDJMASA-N; MetaCyc CPD-23394
omphalotin E (cpd47677): formula C69H115N13O14, charge 0, mass 1350.746; SMILES CCC(C)[C@@H]1NC(=O)[C@H](C(C)C)N(C)C(=O)[C@@H]2C[C@@]3(O)c4ccccc4NC3N2C(=O)CN(C)C(=O)[C@H](C(C)CC)N(C)C(=O)[C@H](C(C)C)NC(=O)CN(C)C(=O)[C@H](C(C)CC)N(C)C(=O)[C@H](C(C)(C)O)N(C)C(=O)CN(C)C(=O)[C@H](C(C)C)N(C)C(=O)[C@H](C(C)C)N(C)C1=O; InChIKey IZJJAEGPQRDFCN-KTZFZSGQSA-N; MetaCyc CPD-23391
omphalotin C (cpd47678): formula C76H125N13O19, charge 0, mass 1524.899; SMILES CCC(C)[C@@H]1NC(=O)[C@H](C(C)C)N(C)C(=O)[C@@H]2C[C@@]3(O)c4ccccc4NC3N2C(=O)CN(C)C(=O)[C@H](C(C)CC)N(C)C(=O)[C@H](C(C)C)NC(=O)[C@@H](OC(C)=O)N(C)C(=O)[C@H](C(C)C(C)OC(=O)CC(C)(C)O)N(C)C(=O)[C@H](C(C)(C)O)N(C)C(=O)CN(C)C(=O)[C@H](C(C)C)N(C)C(=O)[C@H](C(C)C)N(C)C1=O; InChIKey NYCXYCGYQNIQSJ-RZJQMYDLSA-N; MetaCyc CPD-23383
omphalotin I (cpd47679): formula C76H125N13O20, charge 0, mass 1540.899; SMILES CCC(C)[C@@H]1NC(=O)[C@H](C(C)C)N(C)C(=O)[C@@H]2C[C@@]3(O)c4ccccc4N(O)C3N2C(=O)CN(C)C(=O)[C@H](C(C)CC)N(C)C(=O)[C@H](C(C)C)NC(=O)[C@@H](OC(C)=O)N(C)C(=O)[C@H](C(C)C(C)OC(=O)CC(C)(C)O)N(C)C(=O)[C@H](C(C)(C)O)N(C)C(=O)CN(C)C(=O)[C@H](C(C)C)N(C)C(=O)[C@H](C(C)C)N(C)C1=O; InChIKey FSRBKEPDLRLHRX-RZJQMYDLSA-N; MetaCyc CPD-23396
omphalotin F (cpd47680): formula C69H115N13O15, charge 0, mass 1366.746; SMILES CCC(C)[C@@H]1NC(=O)[C@H](C(C)C)N(C)C(=O)[C@@H]2C[C@@]3(O)c4ccccc4N(O)C3N2C(=O)CN(C)C(=O)[C@H](C(C)CC)N(C)C(=O)[C@H](C(C)C)NC(=O)CN(C)C(=O)[C@H](C(C)CC)N(C)C(=O)[C@H](C(C)(C)O)N(C)C(=O)CN(C)C(=O)[C@H](C(C)C)N(C)C(=O)[C@H](C(C)C)N(C)C1=O; InChIKey RQWKIZBDXZCZFW-KTZFZSGQSA-N; MetaCyc CPD-23392
omphalotin D (cpd47681): formula C73H119N13O18, charge 0, mass 1466.819; SMILES CCC(C)[C@@H]1NC(=O)[C@H](C(C)C)N(C)C(=O)[C@@H]2C[C@@]3(O)c4ccccc4NC3N2C(=O)CN(C)C(=O)[C@H](C(C)CC)N(C)C(=O)[C@H](C(C)C)NC(=O)[C@@H](OC(C)=O)N(C)C(=O)[C@H](C(C)C(C)OC(C)=O)N(C)C(=O)[C@H](C(C)(C)O)N(C)C(=O)CN(C)C(=O)[C@H](C(C)C)N(C)C(=O)[C@H](C(C)C)N(C)C1=O; InChIKey LZXREDXOPNVYFH-GOMMDJMASA-N; MetaCyc CPD-23384
omphalotin G (cpd47682): formula C69H115N13O16, charge 0, mass 1382.745; SMILES CCC(C)[C@@H]1NC(=O)[C@H](C(C)C)N(C)C(=O)[C@@H]2C[C@@]3(O)c4ccccc4N(O)C3N2C(=O)CN(C)C(=O)[C@H](C(C)CC)N(C)C(=O)[C@H](C(C)C)NC(=O)C(O)N(C)C(=O)[C@H](C(C)CC)N(C)C(=O)[C@H](C(C)(C)O)N(C)C(=O)CN(C)C(=O)[C@H](C(C)C)N(C)C(=O)[C@H](C(C)C)N(C)C1=O; InChIKey FFNWIMXGQKPQQF-PMHHROIQSA-N; MetaCyc CPD-23393
omphalotin B (cpd47683): formula C74H123N13O18, charge 0, mass 1482.862; SMILES CCC(C)[C@@H]1NC(=O)[C@H](C(C)C)N(C)C(=O)[C@@H]2C[C@@]3(O)c4ccccc4NC3N2C(=O)CN(C)C(=O)[C@H](C(C)CC)N(C)C(=O)[C@H](C(C)C)NC(=O)[C@@H](O)N(C)C(=O)[C@H](C(C)C(C)OC(=O)CC(C)(C)O)N(C)C(=O)[C@H](C(C)(C)O)N(C)C(=O)CN(C)C(=O)[C@H](C(C)C)N(C)C(=O)[C@H](C(C)C)N(C)C1=O; InChIKey OXFJMJABEYYCPG-CLHGPZENSA-N; MetaCyc CPD-23385
omphalotin A (cpd47684): formula C69H115N13O12, charge 0, mass 1318.747; SMILES CCC(C)[C@@H]1NC(=O)[C@H](C(C)C)N(C)C(=O)[C@H](Cc2c[nH]c3ccccc23)NC(=O)CN(C)C(=O)[C@H](C(C)CC)N(C)C(=O)[C@H](C(C)C)NC(=O)CN(C)C(=O)[C@H](C(C)CC)N(C)C(=O)[C@H](C(C)C)N(C)C(=O)CN(C)C(=O)[C@H](C(C)C)N(C)C(=O)[C@H](C(C)C)N(C)C1=O; InChIKey RPRXGEAIZUOLRT-DVFCVIECSA-N; MetaCyc CPD-23382; reaction: H2O + an N-methylated OphMA peptide <=> omphalotin A + a cleaved OphMA peptide + SVMSTE hexapeptide (rxn57082)
4-nitrocyclohexa-2,5-dien-1-one (cpd47685): formula C6H5NO3, charge 0, mass 139.11; SMILES O=[N+]([O-])c1ccc(O)cc1; InChIKey BTJIUGUIPKRLHP-UHFFFAOYSA-N; MetaCyc CPD-24376; reaction: O2 + Donor-H2 + nitarsone (III) <=> Arsenite + Acceptor + 4-nitrocyclohexa-2,5-dien-1-one (rxn60549)
gamma-L-glutamyl-L-orornithine-delta-lactam (cpd47686): formula C10H17N3O4, charge 0, mass 243.262; SMILES [NH3+][C@@H](CCC(=O)N[C@H]1CCCNC1=O)C(=O)[O-]; InChIKey SPTKYZKJYSXTNP-BQBZGAKWSA-N; MetaCyc CPD-21647; reaction: H2O + N-propanoyl-gamma-L-glutamyl-L-orornithine-delta-lactam <=> Propionate + gamma-L-glutamyl-L-orornithine-delta-lactam (rxn59090)
glorin (cpd47688): formula C15H25N3O5, charge 0, mass 327.38; SMILES CCOC(=O)[C@H](CCC(=O)N[C@H]1CCCNC1=O)NC(=O)CC; InChIKey VVFWZJAFYTZHAI-QWRGUYRKSA-N; synonyms N-propanoyl-gamma-L-glutamyl-L-orornithine-delta-lactam ethyl ester; acrasin; MetaCyc CPD-21645; reaction: H2O + glorin => H+ + Ethanol + N-propanoyl-gamma-L-glutamyl-L-orornithine-delta-lactam (rxn57188)
beta-D-ribulofuranose (cpd47689): formula C5H10O5, charge 0, mass 150.131; SMILES OC[C@@]1(O)OC[C@@H](O)[C@H]1O; InChIKey LQXVFWRQNMEDEE-UOWFLXDJSA-N; synonyms beta-D-erythro-2-pentulofuranose; MetaCyc CPD-24939
2-oxobutyl-CoM (cpd47691): formula C6H11O4S2, charge -1, mass 211.27; SMILES CCC(=O)CSCCS(=O)(=O)[O-]; InChIKey XUWFQVXKWLUGSO-UHFFFAOYSA-M; synonyms 2-[(2-oxobutyl)sulfanyl]ethane-1-sulfonate; MetaCyc CPD-24172
(3aR)-jadomycin A (cpd47692): formula C24H21NO6, charge 0, mass 419.433; SMILES CC[C@H](C)[C@H]1C(=O)O[C@@H]2c3cc(C)cc(O)c3C3=C(C(=O)c4c(O)cccc4C3=O)N21; InChIKey AVMSKCRHMKXYOO-QZYXJVABSA-N; MetaCyc CPD-21699
alpha-L-ribulofuranose (cpd47693): formula C5H10O5, charge 0, mass 150.131; SMILES OC[C@@]1(O)OC[C@H](O)[C@@H]1O; InChIKey LQXVFWRQNMEDEE-VAYJURFESA-N; MetaCyc CPD-24938
a cleaved OphMA peptide (cpd47694): formula C5H8NO2R, charge 0; SMILES *[NH+]1CCC[C@H]1C(=O)[O-]; MetaCyc CPD-23389; reaction: H2O + an N-methylated OphMA peptide <=> omphalotin A + a cleaved OphMA peptide + SVMSTE hexapeptide (rxn57082)
beta-L-ribulofuranose (cpd47695): formula C5H10O5, charge 0, mass 150.131; SMILES OC[C@]1(O)OC[C@H](O)[C@@H]1O; InChIKey LQXVFWRQNMEDEE-YUPRTTJUSA-N; MetaCyc CPD-24959
an OphMA peptide (cpd47696): formula C90H146N20O25RS, charge -1; SMILES *[NH+]1CCC[C@H]1C(=O)N[C@@H](Cc1c[nH]c2ccccc12)C(=O)N[C@H](C(=O)N[C@H](C(=O)N[C@H](C(=O)N[C@H](C(=O)NCC(=O)N[C@H](C(=O)N[C@H](C(=O)NCC(=O)N[C@H](C(=O)N[C@H](C(=O)NCC(=O)N[C@@H](CO)C(=O)N[C@H](C(=O)N[C@@H](CCSC)C(=O)N[C@@H](CO)C(=O)N[C@H](C(=O)N[C@@H](CCC(=O)[O-])C(=O)[O-])[C@@H](C)O)C(C)C)[C@@H](C)CC)C(C)C)[C@@H](C)CC)C(C)C)C(C)C)C(C)C)[C@@H](C)CC)C(C)C; MetaCyc CPD-23386; reaction: 9 S-Adenosyl-L-methionine + an OphMA peptide <=> 9 S-Adenosyl-homocysteine + 9 H+ + an N-methylated OphMA peptide (rxn60029)
synthetic tetradecapeptide renin substrate (cpd47697): formula C85H124N21O20, charge 1, mass 1759.035; SMILES CC[C@H](C)[C@H](NC(=O)[C@H](Cc1ccc(O)cc1)NC(=O)[C@@H](NC(=O)[C@H](CCCNC(N)=[NH2+])NC(=O)[C@@H]([NH3+])CC(=O)[O-])C(C)C)C(=O)N[C@@H](Cc1c[nH+]c[nH]1)C(=O)N1CCC[C@H]1C(=O)N[C@@H](Cc1ccccc1)C(=O)N[C@@H](Cc1cnc[nH]1)C(=O)N[C@@H](CC(C)C)C(=O)N[C@@H](CC(C)C)C(=O)N[C@H](C(=O)N[C@@H](Cc1ccc(O)cc1)C(=O)N[C@@H](CO)C(=O)[O-])C(C)C; InChIKey XJFQCYIFOWHHFN-PLKCGDGVSA-O; synonyms Asp-Arg-Val-Tyr-Ile-His-Pro-Phe-His-Leu-Leu-Val-Tyr-Ser.; a synthetic tetradecapeptide renin substrate; MetaCyc CPD-23969; reaction: Angiotensin I + Leu-Val-Tyr-Ser tetrapeptide => H2O + synthetic tetradecapeptide renin substrate (rxn60325)
SVMSTE hexapeptide (cpd47698): formula C25H43N6O12S, charge -1, mass 651.708; SMILES CSCC[C@H](NC(=O)[C@@H](NC(=O)[C@@H]([NH3+])CO)C(C)C)C(=O)N[C@@H](CO)C(=O)N[C@H](C(=O)N[C@@H](CCC(=O)[O-])C(=O)[O-])[C@@H](C)O; InChIKey ILNDIIHCJINFGN-XRJZGPCZSA-M; MetaCyc CPD-23387; reaction: H2O + an N-methylated OphMA peptide <=> omphalotin A + a cleaved OphMA peptide + SVMSTE hexapeptide (rxn57082)
N-formyl-L-methionyl-L-arginyl-L-threonylglycyl-L-asparaginyl-L-alanine (cpd47699): formula C25H44N10O10S, charge 0, mass 676.744; SMILES CSCC[C@H](NC=O)C(=O)N[C@@H](CCCNC(N)=[NH2+])C(=O)N[C@H](C(=O)NCC(=O)N[C@@H](CC(N)=O)C(=O)N[C@@H](C)C(=O)[O-])[C@@H](C)O; InChIKey XEHOZBJNOYIPJU-AOWFHFJHSA-N; MetaCyc CPD-25931; reaction: H2O + Microcin C => H+ + 5'-O-{(3-aminopropoxy)[L-alpha-aspartyl)amino]phosphoryl}adenosine + N-formyl-L-methionyl-L-arginyl-L-threonylglycyl-L-asparaginyl-L-alanine (rxn60127)
aldehydo-digitalose (cpd47700): formula C7H14O5, charge 0, mass 178.185; SMILES CO[C@@H]([C@@H](O)[C@@H](C)O)[C@@H](O)C=O; InChIKey MPQBLCRFUYGBHE-JRTVQGFMSA-N; MetaCyc CPD-22571
microcin B17 precursor peptide (McbA) (cpd47702): formula C120H190N49O54R2S4, charge 1; SMILES *[NH2+][C@@H](*)C(=O)N[C@H](C(=O)NCC(=O)N[C@H](C(=O)NCC(=O)NCC(=O)NCC(=O)NCC(=O)NCC(=O)NCC(=O)NCC(=O)NCC(=O)NCC(=O)NCC(=O)N[C@@H](CO)C(=O)N[C@@H](CS)C(=O)NCC(=O)NCC(=O)N[C@@H](CCC(N)=O)C(=O)NCC(=O)NCC(=O)NCC(=O)N[C@@H](CS)C(=O)NCC(=O)NCC(=O)N[C@@H](CS)C(=O)N[C@@H](CO)C(=O)N[C@@H](CC(N)=O)C(=O)NCC(=O)N[C@@H](CS)C(=O)N[C@@H](CO)C(=O)NCC(=O)NCC(=O)N[C@@H](CC(N)=O)C(=O)NCC(=O)NCC(=O)N[C@@H](CO)C(=O)NCC(=O)NCC(=O)N[C@@H](CO)C(=O)NCC(=O)N[C@@H](CO)C(=O)N[C@@H](Cc1c[nH]c[nH+]1)C(=O)N[C@H](C(=O)[O-])[C@@H](C)CC)[C@@H](C)CC)C(C)C; MetaCyc CPD-22801; reaction: 8 ATP + 8 O2 + microcin B17 precursor peptide (McbA) <=> 8 ADP + 8 Phosphate + 8 H2O2 + 9 H+ + microcin B17 precursor peptide containing azole residues (rxn58360)
patellamide C precursor peptide (PatE) (cpd47705): formula C41H63N10O12R4S2, charge 1; SMILES *[NH2+][C@@H](*)C(=O)N[C@H](C(=O)N[C@H](C(=O)N[C@@H](C)C(=O)N[C@@H](CS)C(=O)N[C@H](C(=O)N[C@H](C(=O)N[C@@H](Cc1ccccc1)C(=O)N[C@@H](CS)C(=O)N[C@@H](*)C(*)=O)[C@@H](C)O)[C@@H](C)CC)[C@@H](C)O)C(C)C; MetaCyc CPD-22786; reaction: 4 ATP + patellamide C precursor peptide (PatE) <=> 4 ADP + 4 Phosphate + 4 H+ + patellamide C precursor peptide containing azoline residues (rxn59056)
nisoxetine (cpd47706): formula C17H22NO2, charge 1, mass 271.358; SMILES C[NH2+]CCC(Oc1ccccc1OC)c1ccccc1; InChIKey ITJNARMNRKSWTA-UHFFFAOYSA-O; MetaCyc CPD-23650
patellamide A precursor peptide (PatE) (cpd47712): formula C39H67N10O12R4S2, charge 1; SMILES *[NH2+][C@@H](*)C(=O)N[C@H](C(=O)N[C@H](C(=O)N[C@H](C(=O)N[C@@H](CS)C(=O)N[C@H](C(=O)N[C@@H](CO)C(=O)N[C@H](C(=O)N[C@@H](CS)C(=O)N[C@@H](*)C(*)=O)C(C)C)[C@@H](C)CC)C(C)C)[C@@H](C)O)[C@@H](C)CC; MetaCyc CPD-22789; reaction: 4 ATP + patellamide A precursor peptide (PatE) <=> 4 ADP + 4 Phosphate + 4 H+ + patellamide A precursor peptide containing azoline residues (rxn58725)
fluoxetine (cpd47713): formula C17H19F3NO, charge 1, mass 309.33; SMILES C[NH2+]CCC(Oc1ccc(C(F)(F)F)cc1)c1ccccc1; InChIKey RTHCYVBBDHJXIQ-UHFFFAOYSA-O; MetaCyc CPD-23558
3-heptyl-2,4-dihydroxy-6-methylbenzoate (cpd47714): formula C14H19O4, charge -1, mass 251.302; SMILES CCCCCCCc1cc(O)cc(O)c1C(=O)[O-]; InChIKey XUWGCDWPOGIQII-UHFFFAOYSA-M; synonyms 3-heptyl-2,4-dihydroxy-6-methylbenzoic acid; 3-heptyl-4,6-dihydroxy-o-toluic acid; MetaCyc CPD-25031
2-O-methylorsellinate (cpd47715): formula C9H9O4, charge -1, mass 181.168; SMILES COc1cc(O)cc(C)c1C(=O)[O-]; InChIKey HKYUPCAKFRQXJI-UHFFFAOYSA-M; synonyms 2-O-methylorsellinic acid; 4-hydroxy-2-methoxy-6-methylbenzoate; MetaCyc CPD-25231; reaction: 2 H2O + umbilicarate => 2 H+ + 2 Orsellinate + 2-O-methylorsellinate (rxn60594)
alpha-D-rhamnofuranose (cpd47716): formula C6H12O5, charge 0, mass 164.158; SMILES C[C@@H](O)[C@H]1O[C@H](O)[C@@H](O)[C@H]1O; InChIKey AFNUZVCFKQUDBJ-DVKNGEFBSA-N; MetaCyc CPD-25022